Causal activity model. Organism: Homo sapiens.

1. copper chaperone activity, enabled by ATOX1 [direct assay: PMID 12029094]
   copper(1+) (located in cytoplasmic side of plasma membrane) => copper(1+) (located in cytoplasmic side of trans-Golgi network membrane) [PMID 12029094]
   occurs in: cytosol [GO_REF:0000033]
   part of: copper ion transport (part of regulation of removal of superoxide radicals) [GO_REF:0000033]
2. copper ion transmembrane transporter activity, enabled by ATP7A [direct assay: PMID 10419525]
   copper(1+) (located in cytoplasmic side of trans-Golgi network membrane) => copper(1+) (located in trans-Golgi network transport vesicle lumen) [PMID 10419525]
   occurs in: trans-Golgi network membrane [PMID 27337370]
   part of: copper ion export (part of regulation of removal of superoxide radicals) [GO_REF:0000033]
3. DNA-binding transcription activator activity, RNA polymerase II-specific, enabled by ATOX1 [direct assay: PMID 29168020]
   input: SOD3 [PMID 29168020]
   occurs in: nucleus [PMID 29168020]
   part of: response to oxidative stress (part of regulation of removal of superoxide radicals) [PMID 29168020]
   small-molecule activator (+): copper(1+) (located in cytoplasmic side of plasma membrane)
   indirectly positively regulates (+) step 4 (SOD3 superoxide dismutase activity) [mutant phenotype: PMID 29168020]
4. superoxide dismutase activity, enabled by SOD3 [direct assay: PMID 15761197]
   occurs in: extracellular region [PMID 8546689]
   part of: removal of superoxide radicals [PMID 15761197]
   small-molecule activator (+): copper(1+) (located in trans-Golgi network transport vesicle lumen)
5. copper ion transmembrane transporter activity, enabled by SLC31A1 [direct assay: PMID 23658018]
   copper(1+) (located in extracellular region) => copper(1+) (located in cytoplasmic side of plasma membrane) [PMID 23658018]
   occurs in: plasma membrane [PMID 26945057]
   part of: copper ion import [PMID 23658018]

Gene products: ATOX1, ATP7A, SLC31A1, SOD3

Model: Regulation of removal of superoxide radicals by ATOX1 through regulation of SOD3 activity. (Human)